Pheromone receptor transcription factor (Pheromone receptor transcription factor MCM1, MCM1, UniProt P11746)

Organism: Saccharomyces cerevisiae S288C

Function:
Transcription factor required for the efficient replication of minichromosomes and the transcriptional regulation of early cell cycle genes. Activates transcription of ECB-dependent genes during the G1/M phase. Genes that contain a ECB (early cell box) element in their transcription regulatory region are transcribed only during G1/M phases. Interacts with the alpha-2 repressor or with the alpha-1 activator thereby regulating the expression of mating-type-specific genes. With ARG80, ARG81 and ARG82, coordinates the expression of arginine anabolic and catabolic genes in response to arginine. - UniProt

Regulation:
Phosphorylated zinc finger protein MSN2 activates (+) Pheromone receptor transcription factor
Phosphorylated zinc finger protein MSN4 activates (+) Pheromone receptor transcription factor
Protein STE12 activates (+) Pheromone receptor transcription factor